Category: ABCD subfamily of peroxisomal ABC transporters
Organism: Homo sapiens
Source: scConnect, family

Members (3):
ABCD1, ABCD2, ABCD3